MNXR170292: reaction in the MetaNetX namespace

Reaction: H(+) + tetradecanoate + 1-octadecanoyl-sn-glycero-3-phosphocholine = 1-octadecanoyl-2-tetradecanoyl-sn-glycero-3-phosphocholine + H2O
Mass and charge balanced.
Compounds:
- H(+) (MNXM1; mnx:PROTON), H, charge 1, SMILES [H+]
- tetradecanoate (MNXM314; chebi:30807), C14H27O2, charge -1, SMILES CCCCCCCCCCCCCC(=O)[O-]
- 1-octadecanoyl-sn-glycero-3-phosphocholine (MNXM734086; chebi:73858), C26H54NO7P, charge 0, SMILES CCCCCCCCCCCCCCCCCC(=O)OC[C@@H](O)COP(=O)([O-])OCC[N+](C)(C)C
- 1-octadecanoyl-2-tetradecanoyl-sn-glycero-3-phosphocholine (MNXM69523; chebi:86089), C40H80NO8P, charge 0, SMILES CCCCCCCCCCCCCCCCCC(=O)OC[C@H](COP(=O)([O-])OCC[N+](C)(C)C)OC(=O)CCCCCCCCCCCCC
- H2O (WATER; mnx:WATER), H2O, charge 0, SMILES [H]O[H]

The same reaction in each source database:
- Rhea 54480: 1-octadecanoyl-2-tetradecanoyl-sn-glycero-3-phosphocholine + H2O = 1-octadecanoyl-sn-glycero-3-phosphocholine + tetradecanoate + H(+)
